MNXR165503: [G-protein-coupled receptor] kinase

Reaction: [G-protein-coupled receptor] (MNXM1090284) + ATP (MNXM3) = [G-protein-coupled receptor]-phosphate (MNXM1090285) + ADP (MNXM40333)
Not balanced or not checked.
EC numbers: 2.7.11.16 ([G-protein-coupled receptor] kinase)

The same reaction in each source database:
- Rhea 12008: [G protein-coupled receptor] + ATP = [G protein-coupled receptor]-phosphate + ADP + H(+)
